Pathway figure: IFNB activated pathway
Paper: Model-based analysis of interferon-β induced signaling pathway. Jaroslaw Smieja, et al. Bioinformatics. 2008 Oct 15;24(20):2363-2369. PMC2720726, F1
Possible Homo sapiens genes, matched automatically to the figure's text: IFNAR1, IFNAR2, STAT2, STAT1, IRF9, IRF1, TAP1

Caption: Diagram of the IFN-β activated pathway. Postulated control mechanisms are shown using thick lines.
